CLRN1 (clarin 1)
Signalling relations curated in SPIKE. Organism: Homo sapiens.

- Interacts with: MYO7A (IP) [PMID 12080385]